Equation: 4-methylquinoline + A + H2O = 4-methylquinolin-2(1H)-one + AH2
Participants:
- 4-methylquinoline: CHEBI:48983; formula C10H9N, charge 0; SMILES Cc1ccnc2ccccc12
- A [hydrogen acceptor]: CHEBI:13193; formula R, charge 0; SMILES *
- H2O [water]: CHEBI:15377; formula H2O, charge 0; SMILES O
- 4-methylquinolin-2(1H)-one: CHEBI:48986; formula C10H9NO, charge 0; SMILES Cc1cc(=O)[nH]c2ccccc12
- AH2 [hydrogen donor]: CHEBI:17499; formula H2R, charge 0; SMILES [H]*[H]
Reaction SMILES (left to right): C/C1=C/C=N\C2=C1C=CC=C2.*.[H]O[H]>>C/C1=C/C(=O)NC2=C1C=CC=C2.[H]*[H]
Status: approved, chemically balanced.

Literature: PMID:2090161

Enzyme classification: EC 1.3.99.17, quinoline 2-oxidoreductase
Rhea entry RHEA:25932.
